MNXR153718: alpha-D-galactose-1-phosphate phosphohydrolase

Reaction: D-galactose + phosphate = alpha-D-galactose 1-phosphate + H2O
Mass and charge balanced.
Compounds:
- D-galactose (MNXM1108176; chebi:4139), C6H12O6, charge 0, SMILES OC[C@H]1OC(O)[C@H](O)[C@@H](O)[C@H]1O
- phosphate (MNXM9; chebi:43474), HO4P, charge -2, SMILES [H]OP(=O)([O-])[O-]
- alpha-D-galactose 1-phosphate (MNXM1364213; chebi:58336), C6H11O9P, charge -2, SMILES O=P([O-])([O-])O[C@H]1O[C@H](CO)[C@H](O)[C@H](O)[C@H]1O
- H2O (WATER; mnx:WATER), H2O, charge 0, SMILES [H]O[H]
EC numbers: 3.1.3.10 (glucose-1-phosphatase); 3.1.3.25 (inositol-phosphate phosphatase); 3.1.3.94 (D-galactose 1-phosphate phosphatase)

The same reaction in each source database:
- KEGG R10622 (alpha-D-galactose-1-phosphate phosphohydrolase): alpha-D-Galactose 1-phosphate + H2O <=> D-Galactose + Orthophosphate
- MetaCyc RXN-14938: alpha-D-galactose 1-phosphate + H2O => D-galactopyranose + phosphate
- Rhea 29315: alpha-D-galactose 1-phosphate + H2O = D-galactose + phosphate
- SABIO-RK 13296: H2O + D-Galactose 1-phosphate = Phosphate + D-Galactose
- ModelSEED rxn08571 (D-galactose 1-phosphatase; GAL1PPpp; alpha-D-galactose-1-phosphate phosphohydrolase): H2O + D-Galactose 1-phosphate = Phosphate + Galactose
